Automatic matches of the figure's words to Homo sapiens gene names (unchecked): SMPD3, TLR4, VPS35, PLA2G6, LRRK2, SMPD2, SMPD4, CERK, PINK1, BAX, MTOR

Caption: (A) Ceramide (Cer) synthesis pathways and their cellular compartmentalization. The SMase pathway takes place at the plasma membrane, where sphingomyelin is hydrolyzed to Cer by smpd3 and reconverted back by sphingomyelin synthase (sms2). The de novo synthesis sits at the endoplasmic reticulum, where Cer is synthesized starting from the condensation of palmitoyl-CoA and serine by serine palmitoyl-CoA acyltransferase (SPT) and then by the action of dihydrosphingosine synthase (CerS) and desaturase. Cer are further processed by sphingomyelin synthase (sms1) and smpd2 or phosphorylated to Cer-1-phopshate by (CerK) at the trans-Golgi network (TGN). Within the endolysosomal route, a number of enzymes, namely SMases (acid SMase, A-SMase), cerebrosidases (acid b-glucosidase, GBA), ceramidases (acid ceramidase, A-CDase), and Cer synthases (glycosyl synthase, GCS), are involved in the recycling of sphingosine. (B) Cer cell signaling. Cer are bioactive lipids upstream several pathways and local or global dysregulation of Cer amount (yellow) can affect cellular biology at multiple levels thus contributing to PD pathogenesis. Cer directly activate PP2A thus inducing cytoskeletal dynamics through ERMs dephosphorylation or regulating PD-linked proteins (LRRK2, a-syn, Tau). Cer inhibit cell survival through PI3K/AKT and induce apoptosis via BAK/BAX. Cer affect also the autophagic flux via Beclin1/Bcl-2 or mTOR. Changes in membrane fluidity, membrane trafficking, lysosomal functionality induced by Cer unbalance possibly interfere with a-syn up-take and degradation. TLR4 receptor modulation by Cer impacts inflammatory response, Cer synthesis itself and the whole body metabolism (pink boxes).
Paper: Ceramides in Parkinson’s Disease: From Recent Evidence to New Hypotheses. Nicoletta Plotegher, et al. Front Neurosci. 2019;13:330. PMC6454043, F1
Pathway figure: Ceramide (Cer) synthesis pathways and their cellular compartmentalization
